MNXR171755: reaction in the MetaNetX namespace

Reaction: NADH + 3 H(+) + 6-phospho-D-galactono-1,5-lactone = alpha-D-galactose 6-phosphate + NAD(+)
Mass and charge balanced.

The same reaction in each source database:
- Rhea 62076: D-galactose 6-phosphate + NAD(+) = 6-phospho-D-galactono-1,5-lactone + NADH + H(+)
